A KEGG ortholog group

## Functional classification
- KEGG Orthology (KO) > Not Included in Pathway or Brite > Unclassified: metabolism > Enzymes with EC numbers

This ortholog is hydrogenase-4 component E.
KEGG ortholog K12140
Symbol: hyfE
EC: 1.-.-.-

## Genes in model organisms
- Escherichia coli K-12 MG1655: hyfE
- Mycobacterium tuberculosis H37Rv: hycP

## References
- Andrews SC et al. A 12-cistron Escherichia coli operon (hyf) encoding a putative proton-translocating formate hydrogenlyase system. Microbiology 143 ( Pt 11):3633-47 (1997) PMID:9387241
